G2-M Phase of the Cell Cycle (SPIKE map) (part 1 of 2)

Organism: Homo sapiens

The entry of a cell into mitosis is regulated by an elaborate network of kinases and phosphatases, that controls both the timing of the division, and the complete reorganization of the cellular architecture. Cyclin/Cdk1(CDC2) is thought to be the major kinase that initiates the onset of mitosis. The checkpoint kinases CHEK1 and CHEK2, when activated by ATM, mediated the CycB-CDC2 complex activity by inhibiting its direct activator CDC25C. The transcription factor FoxM1, peaking in the late G2 phase, directly enhance cyclin B transcription. Transcription factors and protein modifiers regulates the amount of the components of the large multiprotein complexes involved in the mitosis progression (cohesin, centromer-kynetochore and the mitotic spindle), their recruitment and the activity of these complexes.

Compartments: SPIKE_cell

Species
- Active_CLSPN: GeneID 63967
- Active_RACGAP1: GeneID 29127
- Active_KIF4A: GeneID 24137
- Active_TPX2: GeneID 22974
- Active_ESPL1: GeneID 9700
- Active_CDK1: GeneID 983
- Active_RHOA: GeneID 387
- Active_PKN2: GeneID 5586
- Active_ECT2: GeneID 1894
- Active_ROCK1: GeneID 6093
- Active_ERBB2: GeneID 2064
- Active_DIAPH3: GeneID 81624
- Active_RASSF1: GeneID 11186
- Active_AURKB: GeneID 9212
- Active_MYBL2: GeneID 4605
- Active_ATM: GeneID 472
- Active_ATR: GeneID 545
- Active_TACC2: GeneID 10579
- Active_PRC1: GeneID 9055
- Active_MAPK1: GeneID 5594
- Active_TACC3: GeneID 10460
- Active_CDC42EP4: GeneID 23580
- Active_CHEK2: GeneID 11200
- Active_NUSAP1: GeneID 51203
- Active_C13orf34: GeneID 79866
- Active_CFL2: GeneID 1073
- Active_AURKA: GeneID 6790
- Active_CFL1: GeneID 1072
- Active_LIMK1: GeneID 3984
- Active_PLK1: GeneID 5347
- Active_CDCA3: GeneID 83461
- Active_TTK: GeneID 7272
- Active_CDCA8: GeneID 55143
- Active_BUB1: GeneID 699
- Active_KPNA2: GeneID 3838
- Active_PKMYT1: GeneID 9088
- Active_CHEK1: GeneID 1111
- Active_WEE1: GeneID 7465
- Active_FOXM1: GeneID 2305
- Active_CENPF: GeneID 1063
- Active_CENPE: GeneID 1062
- Active_FBXO5: GeneID 26271
- Active_SGOL1: GeneID 151648
- Active_CIT: GeneID 11113
- Active_PTTG1: GeneID 9232
- Active_HMMR: GeneID 3161
- Active_CCNF: GeneID 899
- Active_CDC25B: GeneID 994
- Active_CCNB2: GeneID 9133
- Active_CDC25C: GeneID 995
- Active_CENPA: GeneID 1058
- Active_CENPB: GeneID 1059
- Active_CDC25A: GeneID 993
- Active_SGOL2: GeneID 151246
- Active_CCNB1: GeneID 891
- Active_CKS2: GeneID 1164
- Active_CDC42: GeneID 998
- Active_PRKCB: GeneID 5579
- Active_PRKCE: GeneID 5581
- Active_PRKCD: GeneID 5580
- Active_PRKCA: GeneID 5578
- Active_PRKCZ: GeneID 5590
- Active_PRKCQ: GeneID 5588
- Active_PRKCH: GeneID 5583
- Active_PRKCI: GeneID 5584
- Active_PRKCG: GeneID 5582
- Active_PKN1: GeneID 5585
- Active_PRKD1: GeneID 5587
- Active_PRKD3: GeneID 23683
- Active_LMNA: GeneID 4000
- Active_LMNB1: GeneID 4001
- Active_LMNB2: GeneID 84823
- Active_YWHAE: GeneID 7531
- Active_YWHAG: GeneID 7532
- Active_YWHAQ: GeneID 10971
- Active_YWHAB: GeneID 7529
- Active_YWHAZ: GeneID 7534
- Active_SFN: GeneID 2810
- Active_YWHAH: GeneID 7533
- Active_ACTA1: GeneID 58
- Active_ACTA2: GeneID 59
- Active_ACTBL2: GeneID 345651
- Active_ACTC1: GeneID 70
- Active_ACTG1: GeneID 71
- Active_ACTG2: GeneID 72
- Active_PP1 (Protein Phosphatase 1): symbol Active_PP1
- Active_SCF-beta-TrCP complex [cytosol]: symbol Active_SCF_beta_TrCP
- Active_Cohesin (mytotic): symbol Active_Cohesin
- Active_CycA-Cdk2: symbol Active_CycA_Cdk2
- Active_CyclinB-Cdc2 (CDK1)- M-phase-promoting factor (MPF): symbol Active_CycB_Cdc2; GeneID 983; GeneID CEN:F-329953
- Active_Nonmuscle myosin II: symbol Active_Myo_II
- Active_Cytokinesis Contractile Ring: symbol Active_contractile_ring; GeneID ELK:F-000030
- Active_Protein phosphatase 2A: symbol Active_PP2A
- Active_Mitotic Spindle: symbol Active_Mitotic_Spindle; GeneID 55143; GeneID 9055
- Active_NF-Y (trimer) transcription factor: symbol Active_NF_Y
- Active_Anaphase promoting complex / Cdh1 activator: symbol Active_APC_Cdh1
- Active_centromere-kinetochore: symbol Active_centromere_kinetochore; GeneID 1063; GeneID 1059; GeneID 1062; GeneID 1058; GeneID 10579; GeneID 10460
- Active_Replication Factor C: symbol Active_RFC
- Active_Anaphase promoting complex / cdc20 activator: symbol Active_APC_cdc20
- Protein kinase C: symbol PRKC; GeneID 5579; GeneID 5581; GeneID 5580; GeneID 5578; GeneID 5590; GeneID 5588; GeneID 5583; GeneID 5584
- Lamins: GeneID 4000; GeneID 4001; GeneID 84823
- YWHA 14-3-3: symbol FAMILY_14_3_3; GeneID 7531; GeneID 7532; GeneID 10971; GeneID 7529; GeneID 7534; GeneID 2810; GeneID 7533
- Cyclin B: symbol CycB; GeneID 891; GeneID 9133
- shugoshin: GeneID 151648; GeneID 151246
- Actin: GeneID 58; GeneID 59; GeneID 345651; GeneID 70; GeneID 71; GeneID 72
- NonActive_PKMYT1: GeneID 9088
- NonActive_Replication Factor C: symbol NonActive_RFC
- NonActive_CDC25B: GeneID 994
- NonActive_CCNB1: GeneID 891
- NonActive_Anaphase promoting complex / cdc20 activator: symbol NonActive_APC_cdc20
- NonActive_centromere-kinetochore: symbol NonActive_centromere_kinetochore; GeneID 1063; GeneID 1059; GeneID 1062; GeneID 1058; GeneID 10579; GeneID 10460
- NonActive_CHEK2: GeneID 11200
- NonActive_PRC1: GeneID 9055
- NonActive_Mitotic Spindle: symbol NonActive_Mitotic_Spindle; GeneID 55143; GeneID 9055
- NonActive_TACC2: GeneID 10579
- NonActive_Cohesin (mytotic): symbol NonActive_Cohesin
- NonActive_CDK1: GeneID 983
- NonActive_WEE1: GeneID 7465
- NonActive_ESPL1: GeneID 9700
- NonActive_PLK1: GeneID 5347
- NonActive_CDCA3: GeneID 83461
- NonActive_Anaphase promoting complex / Cdh1 activator: symbol NonActive_APC_Cdh1
- NonActive_PTTG1: GeneID 9232
- NonActive_AURKA: GeneID 6790
- NonActive_AURKB: GeneID 9212
- NonActive_CyclinB-Cdc2 (CDK1)- M-phase-promoting factor (MPF): symbol NonActive_CycB_Cdc2; GeneID 983; GeneID CEN:F-329953
- NonActive_CHEK1: GeneID 1111
- NonActive_ECT2: GeneID 1894
- NonActive_CDC25A: GeneID 993
- NonActive_RASSF1: GeneID 11186
- NonActive_CIT: GeneID 11113
- NonActive_CFL2: GeneID 1073
- NonActive_CDC25C: GeneID 995
- NonActive_TPX2: GeneID 22974
- NonActive_CDC42: GeneID 998
- NonActive_CFL1: GeneID 1072
- NonActive_RHOA: GeneID 387
- NonActive_LIMK1: GeneID 3984
- NonActive_ATM: GeneID 472
- NonActive_DIAPH3: GeneID 81624
- NonActive_MYBL2: GeneID 4605
- NonActive_HMMR: GeneID 3161
- NonActive_CDC42EP4: GeneID 23580
- NonActive_ROCK1: GeneID 6093
- NonActive_Nonmuscle myosin II: symbol NonActive_Myo_II
- NonActive_FOXM1: GeneID 2305
- NonActive_CENPA: GeneID 1058
- NonActive_CLSPN: GeneID 63967
- NonActive_C13orf34: GeneID 79866
- NonActive_PKN2: GeneID 5586
- NonActive_CDCA8: GeneID 55143
- NonActive_LMNA: GeneID 4000
- NonActive_LMNB1: GeneID 4001
- NonActive_LMNB2: GeneID 84823
- NonActive_ACTA1: GeneID 58
- NonActive_ACTA2: GeneID 59
- NonActive_ACTBL2: GeneID 345651
- NonActive_ACTC1: GeneID 70
- NonActive_ACTG1: GeneID 71
- NonActive_ACTG2: GeneID 72
- mRNA_ECT2: GeneID 1894
- mRNA_PLK1: GeneID 5347
- mRNA_AURKB: GeneID 9212
- mRNA_CCNB1: GeneID 891
- mRNA_CDC25A: GeneID 993
- mRNA_CDC25B: GeneID 994
- mRNA_CDK1: GeneID 983

Reactions
1. PP1 (Protein Phosphatase 1)_containment: (nothing) => Active_PP1 (Protein Phosphatase 1)
2. SCF-beta-TrCP complex [cytosol]_containment: (nothing) => Active_SCF-beta-TrCP complex [cytosol]
3. Cohesin (mytotic)_containment: (nothing) => Active_Cohesin (mytotic)
4. CycA-Cdk2_containment: (nothing) => Active_CycA-Cdk2
5. CyclinB-Cdc2 (CDK1)- M-phase-promoting factor (MPF)_containment: Active_CDK1 <=> Active_CyclinB-Cdc2 (CDK1)- M-phase-promoting factor (MPF)
6. Nonmuscle myosin II_containment: (nothing) => Active_Nonmuscle myosin II
7. Cytokinesis Contractile Ring_containment: (nothing) => Active_Cytokinesis Contractile Ring
8. Protein phosphatase 2A_containment: (nothing) => Active_Protein phosphatase 2A
9. Mitotic Spindle_containment: Active_CDCA8 + Active_PRC1 <=> Active_Mitotic Spindle
10. NF-Y (trimer) transcription factor_containment: (nothing) => Active_NF-Y (trimer) transcription factor
11. Anaphase promoting complex / Cdh1 activator_containment: (nothing) => Active_Anaphase promoting complex / Cdh1 activator
12. centromere-kinetochore_containment: Active_CENPF + Active_CENPB + Active_CENPE + Active_CENPA + Active_TACC2 + Active_TACC3 <=> Active_centromere-kinetochore
13. Replication Factor C_containment: (nothing) => Active_Replication Factor C
14. Anaphase promoting complex / cdc20 activator_containment: (nothing) => Active_Anaphase promoting complex / cdc20 activator
15. Regulation_of_PLK1_on_PKMYT1_using_Phosphorylation (phosphorylation): NonActive_PKMYT1 => Active_PKMYT1
   inhibitor: Active_PLK1
16. Regulation_of_CycB-Cdc2_on_RFC_using_Phosphorylation (phosphorylation): NonActive_Replication Factor C => Active_Replication Factor C
   inhibitor: Active_CyclinB-Cdc2 (CDK1)- M-phase-promoting factor (MPF)
17. Regulation_of_PKN2_on_CDC25B_using_Phosphorylation (phosphorylation): NonActive_CDC25B => Active_CDC25B
   catalyst: Active_PKN2
18. Regulation_of_APC-Cdh1_on_CCNB1_using_Ubiquitination (ubiquitination): NonActive_CCNB1 => Active_CCNB1
   inhibitor: Active_Anaphase promoting complex / Cdh1 activator
19. Regulation_of_CycA-Cdk2_on_APC-cdc20_using_Phosphorylation (phosphorylation): NonActive_Anaphase promoting complex / cdc20 activator => Active_Anaphase promoting complex / cdc20 activator
   inhibitor: Active_CycA-Cdk2
20. Regulation_of_PLK1_on_CCNB1_using_Phosphorylation (phosphorylation): NonActive_CCNB1 => Active_CCNB1
   catalyst: Active_PLK1
21. Regulation_of_Cohesin_on_centromere-kinetochore_using_Physical Interaction (conformational transition): NonActive_centromere-kinetochore => Active_centromere-kinetochore
   modifier: Active_Cohesin (mytotic)
22. Regulation_of_KPNA2_on_CHEK2_using_Other: NonActive_CHEK2 => Active_CHEK2
   catalyst: Active_KPNA2
23. Regulation_of_BUB1_on_APC-cdc20_using_Phosphorylation (phosphorylation): NonActive_Anaphase promoting complex / cdc20 activator => Active_Anaphase promoting complex / cdc20 activator
   inhibitor: Active_BUB1
24. Regulation_of_KIF4A_on_PRC1_using_Other: NonActive_PRC1 => Active_PRC1
   catalyst: Active_KIF4A
25. Regulation_of_TTK_on_Mitotic Spindle_using_Phosphorylation (phosphorylation): NonActive_Mitotic Spindle => Active_Mitotic Spindle
   inhibitor: Active_TTK
26. Regulation_of_TTK_on_TACC2_using_Phosphorylation (phosphorylation): NonActive_TACC2 => Active_TACC2
   catalyst: Active_TTK
27. Regulation_of_ESPL1_on_Cohesin_using_Other: NonActive_Cohesin (mytotic) => Active_Cohesin (mytotic)
   inhibitor: Active_ESPL1
28. Regulation_of_MAPK1_on_CDK1_using_Phosphorylation (phosphorylation): NonActive_CDK1 => Active_CDK1
   inhibitor: Active_MAPK1
29. Regulation_of_APC-cdc20_on_CCNB1_using_Ubiquitination (ubiquitination): NonActive_CCNB1 => Active_CCNB1
   inhibitor: Active_Anaphase promoting complex / cdc20 activator
30. Regulation_of_CycB-Cdc2_on_WEE1_using_Phosphorylation (phosphorylation): NonActive_WEE1 => Active_WEE1
   inhibitor: Active_CyclinB-Cdc2 (CDK1)- M-phase-promoting factor (MPF)
31. Regulation_of_PTTG1_on_ESPL1_using_Other: NonActive_ESPL1 => Active_ESPL1
   inhibitor: Active_PTTG1
32. Regulation_of_APC-Cdh1_on_PLK1_using_Ubiquitination (ubiquitination): NonActive_PLK1 => Active_PLK1
   inhibitor: Active_Anaphase promoting complex / Cdh1 activator
33. Regulation_of_CDCA3_on_WEE1_using_Other: NonActive_WEE1 => Active_WEE1
   inhibitor: Active_CDCA3
34. Regulation_of_APC-Cdh1_on_CDCA3_using_Ubiquitination (ubiquitination): NonActive_CDCA3 => Active_CDCA3
   inhibitor: Active_Anaphase promoting complex / Cdh1 activator
35. Regulation_of_FBXO5_on_APC-Cdh1_using_Physical Interaction (conformational transition): NonActive_Anaphase promoting complex / Cdh1 activator => Active_Anaphase promoting complex / Cdh1 activator
   inhibitor: Active_FBXO5
36. Regulation_of_APC-cdc20_on_PTTG1_using_Ubiquitination (ubiquitination): NonActive_PTTG1 => Active_PTTG1
   inhibitor: Active_Anaphase promoting complex / cdc20 activator
37. Regulation_of_FBXO5_on_APC-cdc20_using_Physical Interaction (conformational transition): NonActive_Anaphase promoting complex / cdc20 activator => Active_Anaphase promoting complex / cdc20 activator
   inhibitor: Active_FBXO5
38. Regulation_of_APC-Cdh1_on_AURKA_using_Ubiquitination (ubiquitination): NonActive_AURKA => Active_AURKA
   inhibitor: Active_Anaphase promoting complex / Cdh1 activator
39. Regulation_of_APC-Cdh1_on_AURKB_using_Ubiquitination (ubiquitination): NonActive_AURKB => Active_AURKB
   inhibitor: Active_Anaphase promoting complex / Cdh1 activator
40. Regulation_of_CycB-Cdc2_on_APC-cdc20_using_Phosphorylation (phosphorylation): NonActive_Anaphase promoting complex / cdc20 activator => Active_Anaphase promoting complex / cdc20 activator
   catalyst: Active_CyclinB-Cdc2 (CDK1)- M-phase-promoting factor (MPF)
41. Regulation_of_SCF-beta-TrCP_on_WEE1_using_Ubiquitination (ubiquitination): NonActive_WEE1 => Active_WEE1
   inhibitor: Active_SCF-beta-TrCP complex [cytosol]
42. Regulation_of_CycA-Cdk2_on_APC-Cdh1_using_Phosphorylation (phosphorylation): NonActive_Anaphase promoting complex / Cdh1 activator => Active_Anaphase promoting complex / Cdh1 activator
   inhibitor: Active_CycA-Cdk2
43. Regulation_of_PLK1_on_WEE1_using_Phosphorylation (phosphorylation): NonActive_WEE1 => Active_WEE1
   inhibitor: Active_PLK1
44. Regulation_of_CycB-Cdc2_on_APC-Cdh1_using_Phosphorylation (phosphorylation): NonActive_Anaphase promoting complex / Cdh1 activator => Active_Anaphase promoting complex / Cdh1 activator
   inhibitor: Active_CyclinB-Cdc2 (CDK1)- M-phase-promoting factor (MPF)
45. Regulation_of_PKMYT1_on_CycB-Cdc2_using_Phosphorylation (phosphorylation): NonActive_CyclinB-Cdc2 (CDK1)- M-phase-promoting factor (MPF) => Active_CyclinB-Cdc2 (CDK1)- M-phase-promoting factor (MPF)
   inhibitor: Active_PKMYT1
46. Regulation_of_ATM_on_CHEK1_using_Phosphorylation (phosphorylation): NonActive_CHEK1 => Active_CHEK1
   catalyst: Active_ATM
47. Regulation_of_CycB-Cdc2_on_ECT2_using_Phosphorylation (phosphorylation): NonActive_ECT2 => Active_ECT2
   catalyst: Active_CyclinB-Cdc2 (CDK1)- M-phase-promoting factor (MPF)
48. Regulation_of_ATR_on_PLK1_using_Indirect: NonActive_PLK1 => Active_PLK1
   inhibitor: Active_ATR
49. Regulation_of_APC-Cdh1_on_CDC25A_using_Ubiquitination (ubiquitination): NonActive_CDC25A => Active_CDC25A
   inhibitor: Active_Anaphase promoting complex / Cdh1 activator
50. Regulation_of_RASSF1_on_APC-cdc20_using_Physical Interaction (conformational transition): NonActive_Anaphase promoting complex / cdc20 activator => Active_Anaphase promoting complex / cdc20 activator
   inhibitor: Active_RASSF1
51. Regulation_of_AURKA_on_RASSF1_using_Phosphorylation (phosphorylation): NonActive_RASSF1 => Active_RASSF1
   inhibitor: Active_AURKA
52. Regulation_of_RHOA_on_CIT_using_Physical Interaction (conformational transition): NonActive_CIT => Active_CIT
   catalyst: Active_RHOA
53. Regulation_of_LIMK1_on_CFL2_using_Phosphorylation (phosphorylation): NonActive_CFL2 => Active_CFL2
   catalyst: Active_LIMK1
54. Regulation_of_PLK1_on_CDC25C_using_Phosphorylation (phosphorylation): NonActive_CDC25C => Active_CDC25C
   catalyst: Active_PLK1
55. Regulation_of_AURKA_on_TPX2_using_Phosphorylation (phosphorylation): NonActive_TPX2 => Active_TPX2
   catalyst: Active_AURKA
56. Regulation_of_ECT2_on_CDC42_using_Other: NonActive_CDC42 => Active_CDC42
   catalyst: Active_ECT2
57. Regulation_of_RACGAP1_on_CDC42_using_Other: NonActive_CDC42 => Active_CDC42
   inhibitor: Active_RACGAP1
58. Regulation_of_LIMK1_on_CFL1_using_Phosphorylation (phosphorylation): NonActive_CFL1 => Active_CFL1
   catalyst: Active_LIMK1
59. Regulation_of_ECT2_on_RHOA_using_Other: NonActive_RHOA => Active_RHOA
   catalyst: Active_ECT2
60. Regulation_of_ROCK1_on_LIMK1_using_Phosphorylation (phosphorylation): NonActive_LIMK1 => Active_LIMK1
   catalyst: Active_ROCK1
61. Regulation_of_DIAPH3_on_centromere-kinetochore_using_Indirect: NonActive_centromere-kinetochore => Active_centromere-kinetochore
   catalyst: Active_DIAPH3
62. Regulation_of_ATR_on_ATM_using_Phosphorylation (phosphorylation): NonActive_ATM => Active_ATM
   catalyst: Active_ATR
63. Regulation_of_CDC42_on_DIAPH3_using_Other: NonActive_DIAPH3 => Active_DIAPH3
   catalyst: Active_CDC42
64. Regulation_of_CycA-Cdk2_on_MYBL2_using_Phosphorylation (phosphorylation): NonActive_MYBL2 => Active_MYBL2
   catalyst: Active_CycA-Cdk2
65. Regulation_of_TPX2_on_HMMR_using_Physical Interaction (conformational transition): NonActive_HMMR => Active_HMMR
   modifier: Active_TPX2
66. Regulation_of_CDC42_on_CDC42EP4_using_Physical Interaction (conformational transition): NonActive_CDC42EP4 => Active_CDC42EP4
   modifier: Active_CDC42
67. Regulation_of_CycB-Cdc2_on_PRC1_using_Phosphorylation (phosphorylation): NonActive_PRC1 => Active_PRC1
   inhibitor: Active_CyclinB-Cdc2 (CDK1)- M-phase-promoting factor (MPF)